Food Additives
Rattus norvegicus, Comparative Toxicogenomics Database, MeSH D005503

Food Additives results in increased expression of mRNA:
- Cyp2c11, Cyp2e1, Cyp3a2, Cyp3a23-3a1, Pik3r1, Pla2g2a, Plcd4, Por (PMID 18803703)

Food Additives affects the activity of protein:
- Cat (PMID 16758767)

Food Additives results in increased activity of protein:
- Gpt (PMID 16758767)

Interactions in context:
- Ascorbic Acid inhibits the reaction [Food Additives affects the activity of CAT protein] (PMID 16758767)
- Quercetin inhibits the reaction [Food Additives affects the activity of CAT protein] (PMID 16758767)
- Vitamin E inhibits the reaction [Food Additives affects the activity of CAT protein] (PMID 16758767)
- Ascorbic Acid inhibits the reaction [Food Additives results in increased activity of GPT protein] (PMID 16758767)
- Quercetin inhibits the reaction [Food Additives results in increased activity of GPT protein] (PMID 16758767)
- Vitamin E inhibits the reaction [Food Additives results in increased activity of GPT protein] (PMID 16758767)

Effects on cell and tissue processes:
- Ascorbic Acid inhibits the reaction [Food Additives results in increased glucose-6-phosphatase activity], in Liver (PMID 16758767)
- Ascorbic Acid inhibits the reaction [Food Additives results in increased glucose-6-phosphatase activity], in Kidney (PMID 16758767)
- Food Additives results in increased glucose-6-phosphatase activity, in Liver (PMID 16758767)
- Food Additives results in increased glucose-6-phosphatase activity, in Kidney (PMID 16758767)
- Quercetin inhibits the reaction [Food Additives results in increased glucose-6-phosphatase activity], in Liver (PMID 16758767)
- Quercetin inhibits the reaction [Food Additives results in increased glucose-6-phosphatase activity], in Kidney (PMID 16758767)
- Vitamin E inhibits the reaction [Food Additives results in increased glucose-6-phosphatase activity], in Liver (PMID 16758767)
- Vitamin E inhibits the reaction [Food Additives results in increased glucose-6-phosphatase activity], in Kidney (PMID 16758767)
- Ascorbic Acid inhibits the reaction [Food Additives results in decreased glutathione biosynthetic process], in Liver (PMID 16758767)
- Ascorbic Acid inhibits the reaction [Food Additives results in decreased glutathione biosynthetic process], in Kidney (PMID 16758767)
- Ascorbic Acid inhibits the reaction [Food Additives results in decreased glutathione biosynthetic process], in Brain (PMID 16758767)
- Food Additives results in decreased glutathione biosynthetic process, in Liver (PMID 16758767)
- Food Additives results in decreased glutathione biosynthetic process, in Kidney (PMID 16758767)
- Food Additives results in decreased glutathione biosynthetic process, in Brain (PMID 16758767)
- Quercetin inhibits the reaction [Food Additives results in decreased glutathione biosynthetic process], in Liver (PMID 16758767)
- Quercetin inhibits the reaction [Food Additives results in decreased glutathione biosynthetic process], in Kidney (PMID 16758767)
- Quercetin inhibits the reaction [Food Additives results in decreased glutathione biosynthetic process], in Brain (PMID 16758767)
- Vitamin E inhibits the reaction [Food Additives results in decreased glutathione biosynthetic process], in Liver (PMID 16758767)
- Vitamin E inhibits the reaction [Food Additives results in decreased glutathione biosynthetic process], in Kidney (PMID 16758767)
- Vitamin E inhibits the reaction [Food Additives results in decreased glutathione biosynthetic process], in Brain (PMID 16758767)
- Ascorbic Acid inhibits the reaction [Food Additives results in increased glutathione transferase activity], in Brain (PMID 16758767)
- Ascorbic Acid inhibits the reaction [Food Additives results in increased glutathione transferase activity], in Liver (PMID 16758767)
- Ascorbic Acid inhibits the reaction [Food Additives results in increased glutathione transferase activity], in Kidney (PMID 16758767)
- Food Additives results in increased glutathione transferase activity, in Liver (PMID 16758767)
- Food Additives results in increased glutathione transferase activity, in Kidney (PMID 16758767)
- Food Additives results in increased glutathione transferase activity, in Brain (PMID 16758767)
- Quercetin inhibits the reaction [Food Additives results in increased glutathione transferase activity], in Kidney (PMID 16758767)
- Quercetin inhibits the reaction [Food Additives results in increased glutathione transferase activity], in Liver (PMID 16758767)
- Quercetin inhibits the reaction [Food Additives results in increased glutathione transferase activity], in Brain (PMID 16758767)
- Vitamin E inhibits the reaction [Food Additives results in increased glutathione transferase activity], in Liver (PMID 16758767)
- Vitamin E inhibits the reaction [Food Additives results in increased glutathione transferase activity], in Kidney (PMID 16758767)
- Vitamin E inhibits the reaction [Food Additives results in increased glutathione transferase activity], in Brain (PMID 16758767)
- Ascorbic Acid inhibits the reaction [Food Additives results in increased L-aspartate:2-oxoglutarate aminotransferase activity], in Serum (PMID 16758767)
- Food Additives results in increased L-aspartate:2-oxoglutarate aminotransferase activity, in Serum (PMID 16758767)
- Quercetin inhibits the reaction [Food Additives results in increased L-aspartate:2-oxoglutarate aminotransferase activity], in Serum (PMID 16758767)
- Vitamin E inhibits the reaction [Food Additives results in increased L-aspartate:2-oxoglutarate aminotransferase activity], in Serum (PMID 16758767)
- Ascorbic Acid inhibits the reaction [Food Additives results in increased lipid catabolic process], in Liver (PMID 16758767)
- Ascorbic Acid inhibits the reaction [Food Additives results in increased lipid catabolic process], in Brain (PMID 16758767)
- Ascorbic Acid inhibits the reaction [Food Additives results in increased lipid catabolic process], in Kidney (PMID 16758767)
- Food Additives results in increased lipid catabolic process, in Liver (PMID 16758767)
- Food Additives results in increased lipid catabolic process, in Kidney (PMID 16758767)
- Food Additives results in increased lipid catabolic process, in Brain (PMID 16758767)
- Quercetin inhibits the reaction [Food Additives results in increased lipid catabolic process], in Liver (PMID 16758767)
- Quercetin inhibits the reaction [Food Additives results in increased lipid catabolic process], in Brain (PMID 16758767)
- Quercetin inhibits the reaction [Food Additives results in increased lipid catabolic process], in Kidney (PMID 16758767)
- Vitamin E inhibits the reaction [Food Additives results in increased lipid catabolic process], in Liver (PMID 16758767)
- Vitamin E inhibits the reaction [Food Additives results in increased lipid catabolic process], in Kidney (PMID 16758767)
- Vitamin E inhibits the reaction [Food Additives results in increased lipid catabolic process], in Brain (PMID 16758767)
- Ascorbic Acid inhibits the reaction [Food Additives results in increased micronucleus organization], in Erythrocytes (PMID 16758767)
- Food Additives results in increased micronucleus organization, in Erythrocytes (PMID 16758767)
- Quercetin inhibits the reaction [Food Additives results in increased micronucleus organization], in Erythrocytes (PMID 16758767)
- Ascorbic Acid inhibits the reaction [Food Additives results in decreased superoxide dismutase activity], in Kidney (PMID 16758767)
- Ascorbic Acid inhibits the reaction [Food Additives results in decreased superoxide dismutase activity], in Brain (PMID 16758767)
- Ascorbic Acid inhibits the reaction [Food Additives results in increased superoxide dismutase activity], in Liver (PMID 16758767)
- Food Additives results in decreased superoxide dismutase activity, in Kidney (PMID 16758767)
- Food Additives results in decreased superoxide dismutase activity, in Brain (PMID 16758767)
- Food Additives results in increased superoxide dismutase activity, in Liver (PMID 16758767)
- Quercetin inhibits the reaction [Food Additives results in decreased superoxide dismutase activity], in Kidney (PMID 16758767)
- Quercetin inhibits the reaction [Food Additives results in decreased superoxide dismutase activity], in Brain (PMID 16758767)
- Quercetin inhibits the reaction [Food Additives results in increased superoxide dismutase activity], in Liver (PMID 16758767)
- Vitamin E inhibits the reaction [Food Additives results in decreased superoxide dismutase activity], in Kidney (PMID 16758767)
- Vitamin E inhibits the reaction [Food Additives results in decreased superoxide dismutase activity], in Brain (PMID 16758767)
- Vitamin E inhibits the reaction [Food Additives results in increased superoxide dismutase activity], in Liver (PMID 16758767)
